One subsystem of Kulyashov2020 - Genome-Scale Metabolic Model for Geobacillus icigianus (BioModels BIOMD0000001091), a genome-scale metabolic model of Geobacillus icigianus: 18 reactions and 30 genes.
The model assigns no subsystems; reactions are grouped by the KEGG pathway of their KEGG reaction, so a group may be only a fragment of its pathway.

1. Aldehyde:oxygen oxidoreductase, EC 1.2.3.1
   1-Methylnicotinamide + H2O + O2 ⇌ 1-Methyl-4-pyridone-3-carboximide + H2O2 + H+  (cytosol)
   Genes: KFX35663.1

2. Aldehyde:oxygen oxidoreductase, EC 1.2.3.1
   1-Methylnicotinamide + H2O + O2 ⇌ N'-Methyl-2-pyridone-5-carboxamide + H2O2 + H+  (cytosol)
   Genes: KFX35663.1

3. ATP:NAD+ 2'-phosphotransferase, EC 2.7.1.23
   ATP + NAD ⇌ ADP + H+ + NADP  (cytosol)
   Genes: EP10_05005

4. 2,6-dihydroxypseudooxynicotinehydrolase, EC 3.7.1.-, 3.7.1.19
   2,6-Dihydroxypseudooxynicotine + H2O ⇌ 2,6-Dihydroxypyridine + 4-Methylaminobutyrate + H+  (cytosol)
   Genes: EP10_11175

5. L-aspartate:oxygen oxidoreductase, EC 1.4.3.16
   L-Aspartate + O2 → H2O2 + H+ + Iminoaspartate  (cytosol)
   Genes: KFX33243.1 and EP10_09295

6. glycerone phosphate:iminosuccinate alkyltransferase (cyclizing), EC 2.5.1.72
   Glycerone-phosphate + Iminoaspartate → 2 H2O + Phosphate + Quinolinate  (cytosol)
   Genes: EP10_09285 and KFX33241.1

7. Nicotinate-nucleotide:pyrophosphate phosphoribosyltransferase (carboxylating), EC 2.4.2.19
   H+ + PRPP + Quinolinate → CO2 + Nicotinate ribonucleotide + PPi  (cytosol)
   Genes: EP10_09290 or (KFX32421.1 and EP10_12700)

8. Nicotinate D-ribonucleotide phosphohydrolase, EC 3.1.3.5
   H2O + Nicotinate ribonucleotide → Nicotinate D-ribonucleoside + Phosphate  (cytosol)
   Genes: KFX35532.1 and EP10_11315 and KFX32882.1

9. Nicotinate D-ribonucleoside:orthophosphate ribosyltransferase, EC 2.4.2.1
   Nicotinate D-ribonucleoside + Phosphate ⇌ H+ + Niacin + Ribose 1-phosphate  (cytosol)
   Genes: EP10_18360 and EP10_08475 and KFX30931.1

10. Nicotinate D-ribonucleotide:diphosphate phosphoribosyltransferase, EC 2.4.2.11
   Nicotinate ribonucleotide + PPi ⇌ Niacin + PRPP  (cytosol)
   Genes: KFX32841.1 and EP10_11075

11. N-Ribosylnicotinamide:orthophosphate ribosyltransferase, EC 2.4.2.1
   Phosphate + N-Ribosylnicotinamide ⇌ H+ + Nicotinamide + Ribose 1-phosphate  (cytosol)
   Genes: EP10_18360 and EP10_08475 and KFX30931.1

12. Nicotinamide amidohydrolase, EC 3.5.1.19, 3.5.1.4
   H2O + Nicotinamide → Niacin + NH3  (cytosol)
   Genes: EP10_11070

13. ATP:nicotinamide-nucleotide adenylyltransferase, EC 2.7.7.18, 2.7.7.1
   ATP + Nicotinate ribonucleotide ⇌ Deamido-NAD + PPi  (cytosol)
   Genes: (EP10_06645 and KFX34397.1) or (KFX36173.1 and EP10_01855 and KFX31281.1) or (EP10_06645 and KFX34397.1)

14. Deamido-NAD+:L-glutamine amido-ligase (AMP-forming), EC 6.3.5.1
   ATP + Deamido-NAD + L-Glutamine + H2O → AMP + L-Glutamate + 2 H+ + NAD + PPi  (cytosol)
   Genes: KFX35720.1 and KFX35721.1 and KFX35722.1

15. deamido-NAD+:ammonia ligase (AMP-forming), EC 6.3.5.1, 6.3.1.5
   ATP + Deamido-NAD + NH3 → AMP + 2 H+ + NAD + PPi  (cytosol)
   Genes: (EP10_09270 and KFX33238.1) or (KFX35720.1 and KFX35721.1 and KFX35722.1)

16. Nicotinamide ribonucleotide phosphohydrolase, EC 3.1.3.5
   H2O + Nicotinamide ribonucleotide → Phosphate + N-Ribosylnicotinamide  (cytosol)
   Genes: KFX35532.1 and EP10_11315 and KFX32882.1

17. ATP:N-ribosylnicotinamide 5'-phosphotransferase, EC 2.7.1.22
   ATP + N-Ribosylnicotinamide ⇌ ADP + H+ + Nicotinamide ribonucleotide  (cytosol)
   Genes: EP10_17200

18. ATP:nicotinamide-nucleotide adenylyltransferase, EC 2.7.7.18, 2.7.7.1
   ATP + Nicotinamide ribonucleotide ⇌ NAD + PPi  (cytosol)
   Genes: (KFX36173.1 and EP10_01855 and KFX31281.1) or (EP10_06645 and KFX34397.1)

Genes: EP10_09285, KFX33241.1, KFX35663.1, KFX35532.1, EP10_11315, KFX32882.1, KFX35720.1, KFX35721.1, KFX35722.1, EP10_09290, KFX32421.1, EP10_12700, EP10_11070, EP10_06645, KFX34397.1, KFX36173.1, EP10_01855, KFX31281.1, EP10_18360, EP10_08475, KFX30931.1, KFX32841.1, EP10_11075, EP10_17200, EP10_05005, EP10_11175, KFX33243.1, EP10_09295, EP10_09270, KFX33238.1

Subsystem: Nicotinate and nicotinamide metabolism